PIK3CA mutation
KEGG variant 5290v1, Homo sapiens
Type: Gain of function
Gene: PIK3CA  phosphatidylinositol 4,5-bisphosphate 3-kinase catalytic subunit alpha isoform

Variations:
  mutation E542K; ClinVar: 31944; dbSNP: rs121913273
  mutation E545K; ClinVar: 13655; dbSNP: rs104886003
  mutation H1047R; ClinVar: 13652; dbSNP: rs121913279
  mutation H1047L; ClinVar: 13653; dbSNP: rs121913279
  mutation E545A; ClinVar: 13659; dbSNP: rs121913274

Networks:
  PI3K signaling (cancer) (nt06214)
  Hepatocellular carcinoma (nt06263)
  Breast cancer (nt06270)
  PI3K signaling (nt06530)

Diseases:
  Breast cancer (H00031)
  Hepatocellular carcinoma (H00048)

Drugs that target it:
  Alpelisib: D11011<US>

References:
  Lux MP et al. The PI3K Pathway: Background and Treatment Approaches. Breast Care (Basel) 11:398-404 (2016) doi:10.1159/000453133
  Mukohara T. PI3K mutations in breast cancer: prognostic and therapeutic implications. Breast Cancer (Dove Med Press) 7:111-23 (2015) doi:10.2147/BCTT.S60696
  Lee JW et al. PIK3CA gene is frequently mutated in breast carcinomas and hepatocellular carcinomas. Oncogene 24:1477-80 (2005) doi:10.1038/sj.onc.1208304
